MNXR170890: reaction in the MetaNetX namespace

Reaction: GTP (MNXM1103553) + H(+) (MNXM1) + lactate (MNXM733758) = N(2)-(1-hydroxy-2-oxopropyl)-GTP (MNXM746496) + H2O (WATER)
Mass and charge balanced.
Compounds:
- GTP (MNXM1103553; chebi:37565), C10H12N5O14P3, charge -4, SMILES NC1=NC2=C(N=CN2[C@@H]2O[C@H](COP(=O)([O-])OP(=O)([O-])OP(=O)([O-])[O-])[C@@H](O)[C@H]2O)C(=O)N1
- H(+) (MNXM1; mnx:PROTON), H, charge 1, SMILES [H+]
- lactate (MNXM733758; chebi:24996), C3H5O3, charge -1, SMILES CC(O)C(=O)[O-]
- N(2)-(1-hydroxy-2-oxopropyl)-GTP (MNXM746496; chebi:141570), C13H16N5O16P3, charge -4, SMILES CC(=O)C(O)NC1=NC2=C(N=CN2[C@@H]2O[C@H](COP(=O)([O-])OP(=O)([O-])OP(=O)([O-])[O-])[C@@H](O)[C@H]2O)C(=O)N1
- H2O (WATER; mnx:WATER), H2O, charge 0, SMILES [H]O[H]

The same reaction in each source database:
- Rhea 57256: N(2)-(1-hydroxy-2-oxopropyl)-GTP + H2O = lactate + GTP + H(+)
